FcGRIIIb initiates signaling pathways to the nucleus
Fcγ Receptor Heterogeneity in Leukocyte Functional Responses. Carlos Rosales. Front Immunol. 2017;8:280. PMC5357773, Figure 5

FcγRIIIb initiates signaling pathways to the nucleus. In human neutrophils (PMN), FcγRIIa activates the classical immunoreceptor tyrosine-based activation motif-mediated signaling pathway leading to efficient phagocytosis. By contrast, FcγRIIIb induces a robust increase in phosphorylated ERK in the nucleus, and also efficient phosphorylation of the nuclear factor Elk-1. The FcγRIIIb signaling pathway remains a mystery and further future research is needed in this area. P represents a phosphate group; Syk, spleen tyrosine kinase; PI3K, phosphatidylinositol-3 kinase; MEK, ERK kinase; ERK, extracellular signal-regulated kinase.

Text mining of the figure suggests these Homo sapiens genes: SRC, SYK, ELK1
